Pyridoxal 5'-phosphate salvage in Edwardsiella ictaluri (strain 93-146)

Class: Cofactor metabolism

Sub-pathway: pyridoxal 5'-phosphate from pyridoxamine 5'-phosphate
Step 1 of 1: Pyridoxine/pyridoxamine 5'-phosphate oxidase, gene pdxH (NT01EI_2097), UniProt C5BE32, EC 1.4.3.5
  pyridoxamine 5'-phosphate + O2 + H2O = pyridoxal 5'-phosphate + H2O2 + NH4(+) [RHEA:15817]
  pyridoxine 5'-phosphate + O2 = pyridoxal 5'-phosphate + H2O2 [RHEA:15149]
  Cofactors: FMN
  Evidence for the pathway: by sequence model

Sub-pathway: pyridoxal 5'-phosphate from pyridoxine 5'-phosphate
Step 1 of 1: Pyridoxine/pyridoxamine 5'-phosphate oxidase, gene pdxH (NT01EI_2097), UniProt C5BE32, EC 1.4.3.5
  pyridoxamine 5'-phosphate + O2 + H2O = pyridoxal 5'-phosphate + H2O2 + NH4(+) [RHEA:15817]
  pyridoxine 5'-phosphate + O2 = pyridoxal 5'-phosphate + H2O2 [RHEA:15149]
  Cofactors: FMN
  Evidence for the pathway: by sequence model
